19-keto-cis-39-C59oyl-ACP (cpd16949) in ModelSEED biochemistry

formula C70H133N2O9PRS, charge -1, mass 1209.0

Formed in:
- NAD + cis-39-C59oyl-ACP <=> NADH + H+ + 19-keto-cis-39-C59oyl-ACP (rxn13486)
Consumed in:
- S-Adenosyl-L-methionine + 19-keto-cis-39-C59oyl-ACP <=> S-Adenosyl-homocysteine + H+ + trans-cyclopropane-keto-meroacid-1-ACP (rxn13445)